Regulon: Fnr regulon
Species: Bacillus halodurans C-125
Database: RegPrecise 3
Biological process: Anaerobic metabolism
Effector: Oxygen
Regulator family: CRP
Regulator locus tag: BH0231
Regulog: Fnr - Bacillales
Regulator type: Transcription factor
Regulation mode: activator
Size: 6 genes in 4 operons
Method: comparative genomics reconstruction; positions are relative to the first gene's start codon

Regulated operons:
- arfM. Site: TGTGAACCATGTCACT at -74 (score 4.8). Genes: arfM (BH0229): Anaerobic respiration and fermentation modulator.
- coxA-coxB. Site: TGTGATATAAGTCACA at -224 (score 5.8). Genes: coxA (BH0740): Cytochrome c oxidase (B(O/a)3-type) chain II (EC 1.9.3.1); coxB (BH0739): Cytochrome c oxidase (B(O/a)3-type) chain I (EC 1.9.3.1).
- ldh-lctP. Sites: TGTGAAATATTTCACA at -274 (score 6); TGTGAAATATTTCACA at -217 (score 6); TGTGAAAATATTCACA at -42 (score 4.8). Genes: ldh (BH3937): L-lactate dehydrogenase (EC 1.1.1.27); lctP (BH3936): L-lactate permease.
- BH0228. Site: TGTGATATAGATCACA at -361 (score 5.7). Genes: BH0228: Conserved hypothetical protein.
